Ortholog: N-alpha-acetyltransferase 38, NatC auxiliary subunit
KEGG ortholog K20824
Symbol: NAA38

[Functional classification]
- KEGG Orthology (KO) > Brite Hierarchies > Protein families: genetic information processing > Membrane trafficking
- Membrane trafficking > Endosome - Lysosome transport > Arf GTPases and associated proteins > N-acetyl transferase complex C (NatC)

[Genes in model organisms]
- Homo sapiens (human): NAA38
- Mus musculus (house mouse): Naa38
- Drosophila melanogaster (fruit fly): Sbat
- Saccharomyces cerevisiae (budding yeast): MAK31
- Rattus norvegicus (rat): Naa38
- Danio rerio (zebrafish): naa38
- Schizosaccharomyces pombe (fission yeast): naa38

[References]
- Starheim KK et al. Knockdown of human N alpha-terminal acetyltransferase complex C leads to p53-dependent apoptosis and aberrant human Arl8b localization. Mol Cell Biol 29:3569-81 (2009) doi:10.1128/MCB.01909-08
